Curated chemical-gene interactions, Comparative Toxicogenomics Database
Organism: Mus musculus

The compound results in increased expression of protein:
- Acox1, Acsl1, Lpl, Ppara, Slc27a4, Ucp2 (PMID 24752549)
- Insig1 (PMID 21944868)

The compound results in increased expression of mRNA:
- Acox1, Acsl1, Lpl, Ppara, Slc27a4, Ucp2 (PMID 24752549)

The compound results in decreased expression of mRNA:
- Hmgcr, Srebf2 (PMID 21944868)
- Apoc3 (PMID 24752549)

The compound results in decreased expression of protein:
- Hmgcr, Srebf2 (PMID 21944868)

The compound results in increased activity of protein:
- Trpa1 (PMID 27735854)

Interactions in context:
- PPARA gene mutant form inhibits the reaction [the compound results in increased expression of ACOX1 mRNA] (PMID 24752549)
- PPARA gene mutant form inhibits the reaction [the compound results in increased expression of ACOX1 protein] (PMID 24752549)
- PPARA gene mutant form inhibits the reaction [the compound results in increased expression of ACSL1 mRNA] (PMID 24752549)
- PPARA gene mutant form inhibits the reaction [the compound results in increased expression of ACSL1 protein] (PMID 24752549)
- the compound inhibits the reaction [TNF protein results in increased expression of ICAM1 mRNA] (PMID 29276222)
- PPARA gene mutant form inhibits the reaction [the compound results in increased expression of LPL mRNA] (PMID 24752549)
- PPARA gene mutant form inhibits the reaction [the compound results in increased expression of LPL protein] (PMID 24752549)
- PPARA gene mutant form inhibits the reaction [the compound results in increased expression of SLC27A4 mRNA] (PMID 24752549)
- PPARA gene mutant form inhibits the reaction [the compound results in increased expression of SLC27A4 protein] (PMID 24752549)
- PPARA gene mutant form inhibits the reaction [the compound results in increased expression of UCP2 mRNA] (PMID 24752549)
- PPARA gene mutant form inhibits the reaction [the compound results in increased expression of UCP2 protein] (PMID 24752549)
- PPARA gene mutant form results in decreased susceptibility to the compound (PMID 24752549)
- the compound inhibits the reaction [TNF protein results in increased expression of SELE mRNA] (PMID 29276222)
- the compound inhibits the reaction [TNF protein results in increased expression of VCAM1 mRNA] (PMID 29276222)

Effects on cell and tissue processes:
- the compound results in increased fatty acid homeostasis, in Plasma (PMID 24752549)
- [the compound results in increased fatty acid homeostasis] which results in decreased abundance of lauric acid, in Plasma (PMID 24752549)
- [the compound results in increased fatty acid homeostasis] which results in decreased abundance of Myristic Acid, in Plasma (PMID 24752549)
- [the compound results in increased fatty acid homeostasis] which results in decreased abundance of Oleic Acid, in Plasma (PMID 24752549)
- [the compound results in increased fatty acid homeostasis] which results in decreased abundance of palmitoleic acid, in Plasma (PMID 24752549)
- the compound results in increased negative regulation of multicellular organism growth, in Body Regions (PMID 24752549)
- the compound results in increased negative regulation of organ growth, in Liver (PMID 24752549)
- the compound results in increased triglyceride homeostasis, in Plasma (PMID 24752549)
- [the compound results in increased triglyceride homeostasis] which results in decreased abundance of Triglycerides, in Plasma (PMID 24752549)
- PPARA gene mutant form inhibits the reaction [the compound results in increased triglyceride homeostasis], in Plasma (PMID 24752549)
- PPARA gene mutant form inhibits the reaction [[the compound results in increased triglyceride homeostasis] which results in decreased abundance of Triglycerides], in Plasma (PMID 24752549)

Compound: linalool (MeSH C018584)
